MNXR198897: aspartate racemase

Reaction: D-aspartate = L-aspartate
Mass and charge balanced.
Compounds:
- D-aspartate (MNXM1364496; chebi:29990), C4H6NO4, charge -1, SMILES [NH3+][C@H](CC(=O)[O-])C(=O)[O-]
- L-aspartate (MNXM1364497; chebi:29991), C4H6NO4, charge -1, SMILES [NH3+][C@@H](CC(=O)[O-])C(=O)[O-]
EC numbers: 5.1.1.13 (aspartate racemase)

The same reaction in each source database:
- KEGG R00491 (aspartate racemase): L-Aspartate <=> D-Aspartate
- MetaCyc ASPARTATE-RACEMASE-RXN: L-aspartate => D-aspartate
- Rhea 14973: L-aspartate = D-aspartate
- SABIO-RK 923: L-Aspartate = D-Aspartate
- ModelSEED rxn00348 (aspartate racemase; D-aspartate racemase; L-Aspartate racemase; McyF; R00491): L-Aspartate = D-Aspartate
- VMH ASPR: D-aspartate => L-aspartate
